PAF (platelet activating factor (1-alkyl-2-acetyl-sn-glycero-3-phosphocholine))
Signalling relations curated in SPIKE. Organism: Homo sapiens.

- Upstream: UV activates (+) PAF [Walterscheid 2002, PMID 11805144]
- Downstream: PAF activates (+) PTAFR by physical interaction [Marathe 2005, PMID 16115894]